Selenocompound metabolism in Ogataea polymorpha
Subsystem of hanpo-GEM, a genome-scale metabolic model of Ogataea polymorpha. It holds 11 reactions and 12 genes.

reaction | equation | compartment | EC | gene rule | PMID
methionyl-tRNA synthetase | ATP + L-methionine + tRNA(Met) -> AMP + diphosphate + Met-tRNA(Met) | mitochondrion | 6.1.1.10 | Hanpo2_100743 | 2645139
sulfate adenylyltransferase | ATP + H+ + sulphate -> 5'-adenylyl sulfate + diphosphate | cytoplasm | 2.7.7.4 | Hanpo2_16498 | 197388
thioredoxin reductase (NADPH) | H+ + NADPH + TRX1 disulphide -> NADP(+) + TRX1 | cytoplasm | 1.8.1.9 | (Hanpo2_9853 and OLD_sce_YGR209C) or (Hanpo2_9853 and OLD_sce_YLR043C) or Hanpo2_9853 | -
thioredoxin reductase (NADPH) | H+ + NADPH + TRX1 disulphide -> NADP(+) + TRX1 | mitochondrion | 1.8.1.7, 1.8.1.9 | (OLD_sce_YCR083W and Hanpo2_9853) or (OLD_sce_YCR083W and Hanpo2_15533) | 15701801
5-methyltetrahydropteroyltriglutamate-homocysteine S-methyltransferase | 5-methyltetrahydropteroyltri-L-glutamic acid + L-homocysteine -> L-methionine + tetrahydropteroyltri-L-glutamic acid | cytoplasm | 2.1.1.14 | Hanpo2_17032 | 3542720
methionyl-tRNA synthetase | ATP + L-methionine + tRNA(Met) -> AMP + diphosphate + Met-tRNA(Met) | cytoplasm | 6.1.1.10 | Hanpo2_84152 | 6304034
cystathionine b-lyase | H2O + L-cystathionine -> ammonium + L-homocysteine + pyruvate | cytoplasm | 4.4.1.8 | Hanpo2_47169 | 10922376
methionine synthase | 5-methyltetrahydrofolate + L-homocysteine -> H+ + L-methionine + THF | cytoplasm | 2.1.1.14 | Hanpo2_17032 | 16083849
cystathionine g-lyase | H2O + L-cystathionine -> 2-oxobutanoate + ammonium + L-cysteine | cytoplasm | 4.4.1.1 | Hanpo2_47169 or OLD_rhto_RHTO_01498 | 1577698
cystathionine gamma-synthase | L-cysteine + O-acetyl-L-homoserine -> acetate + H+ + L-cystathionine | cytoplasm | 2.5.1.48 | Hanpo2_15783 | 10821189
O-succinylhomoserine lyase (L-cysteine) | L-cysteine + O-succinyl-L-homoserine <-> H+ + L-cystathionine + succinate | cytoplasm | 4.4.1.1 | Hanpo2_15783 or Hanpo2_47169 or OLD_rhto_RHTO_01498 | 8511969